6-hydroxymethyl-7,8-dihydropterin + 4-aminobenzoate = 7,8-dihydropteroate + H2O
Rhea reaction RHEA:30887

Left side:
- 6-hydroxymethyl-7,8-dihydropterin [2-amino-6-(hydroxymethyl)-7,8-dihydropteridin-4-one]: CHEBI:44841; formula C7H9N5O2, charge 0; SMILES Nc1nc2c(c(=O)[nH]1)N=C(CO)CN2
- 4-aminobenzoate: CHEBI:17836; formula C7H6NO2, charge -1; SMILES Nc1ccc(C(=O)[O-])cc1
Right side:
- 7,8-dihydropteroate: CHEBI:17839; formula C14H13N6O3, charge -1; SMILES Nc1nc2c(c(=O)[nH]1)N=C(CNc1ccc(C(=O)[O-])cc1)CN2
- H2O [water]: CHEBI:15377; formula H2O, charge 0; SMILES O
Reaction SMILES (left to right): NC1=NC2=C(N=C(CO)CN2)C(=O)N1.NC1=CC=C(C(=O)[O-])C=C1>>NC1=NC2=C(N=C(CNC3=CC=C(C(=O)[O-])C=C3)CN2)C(=O)N1.[H]O[H]
Status: approved, chemically balanced.
Cross-references: KEGG R03066
